Relations of Homo sapiens UNC5B-AS1 in Comparative Toxicogenomics Database, through Pathway Commons

UNC5B-AS1 is affected by 17beta-estradiol [PMID 36828454]; S-(1,2-dichlorovinyl)-L-cysteine [PMID 35811015]; aflatoxin B1 [PMID 27153756]; avobenzone [PMID 31016361]; bisphenol A [PMID 36828454]; hydroquinone [PMID 31256213]; leflunomide [PMID 28988120]; nickel atom [PMID 24768652]; propofol [PMID 35238236]; sodium arsenite [PMID 29301061]; sodium dodecyl sulfate [PMID 31734321]; triclosan [PMID 30510588]; zearalenone [PMID 36828454].